Left side:
- N-carbamoyl-L-methionine [N-carbamoyl-L-methioninate]: CHEBI:137116; formula C6H11N2O3S, charge -1; SMILES CSCC[C@H](NC(N)=O)C(=O)[O-]
- H2O [water]: CHEBI:15377; formula H2O, charge 0; SMILES O
- 2 x H(+) [hydron]: CHEBI:15378; formula H, charge 1; SMILES [H+]
Right side:
- L-methionine [L-methionine zwitterion]: CHEBI:57844; formula C5H11NO2S, charge 0; SMILES CSCC[C@H]([NH3+])C(=O)[O-]
- NH4(+) [ammonium]: CHEBI:28938; formula H4N, charge 1; SMILES [NH4+]
- CO2 [carbon dioxide]: CHEBI:16526; formula CO2, charge 0; SMILES O=C=O
Reaction SMILES (left to right): CSCC[C@H](NC(N)=O)C(=O)[O-].[H]O[H].[H+].[H+]>>CSCC[C@H]([NH3+])C(=O)[O-].[H][N+]([H])([H])[H].O=C=O
Status: approved, chemically balanced.

Enzymes curated in Swiss-Prot (4 proteins, 3 organisms):
- Geobacillus stearothermophilus (Bacillus stearothermophilus): amaB, N-carbamoyl-L-amino acid amidohydrolase (P37113; physiological direction left-to-right; experimental; PMID:9023955); amaB, N-carbamoyl-L-amino acid amidohydrolase (Q53389; physiological direction left-to-right; experimental; PMID:22904279)
- Pseudomonas sp. (strain NS671): hyuC, N-carbamoyl-L-amino-acid amidohydrolase (Q01264; physiological direction left-to-right; experimental; PMID:1732229)
- Rhizobium meliloti (Ensifer meliloti) (Sinorhizobium meliloti): hyuC, N-carbamoyl-L-amino-acid amidohydrolase (Q6DTN4; physiological direction left-to-right; experimental; PMID:16254442)

Literature: PMID:9023955, PMID:16254442

These participants make up RHEA:72783: N-carbamoyl-L-methionine + H2O + 2 H(+) = L-methionine + NH4(+) + CO2
Gene Ontology function: GO:0050538 N-carbamoyl-L-amino-acid hydrolase activity
Specific form of: an N-carbamoyl-L-alpha-amino acid + H2O + 2 H(+) = an L-alpha-amino acid + NH4(+) + CO2 (RHEA:17581)
